Roles of long noncoding RNAs in colorectal cancer metastasis
Roles of long noncoding RNAs in colorectal cancer metastasis. He Li, et al. Oncotarget. 2017 Jun 13;8(24):39859-39876. PMC5503659, Figure 3

MALAT1 and lncRNA-p21 were supposed to promote cell proliferation, invasion and migration by activating Wnt/β-catenin signal pathway. CCAL enhanced cell proliferation by activated AP-2α-mediated Wnt/β-catenin signaling. CASC11 and CCAT2 activated Wnt/β-catenin signal pathway by directly targeting hnRNP-K and TCF7L2, respectively. CTD903, Loc285195 and H19 promoted proliferation through sequestering miR-204-5p, miR-211 and miR-675, respectively. Besides, the binding of eIF4A3 to H19 decreased the recruiting of eIF4A3 to the cell-cycle gene mRNA, resulting in the promotion of cell proliferation.

Candidate Homo sapiens genes, from OCR of the figure and alias matching: H19, MIR675, EIF4A3, MYC, CTNNB1, CD44, PTEN, GAPLINC, RAB22A, BCL2, TCF7L2, CCAT2, CASC2, HNRNPK
